Schematic diagram of the proposed simplified pathway shows indole and isothiocyanate phytochemicals inducing Nrf2-ARE signaling through activation of the ARE and producing anti-oxidative and phase II detoxifying genes
Pharmacodynamics of dietary phytochemical indoles I3C and DIM: Induction of Nrf2-mediated Phase II drug metabolizing and antioxidant genes and synergism with isothiocyanates. Constance Lay-Lay Saw, et al. Biopharm Drug Dispos. ;32(5):289-300. PMC3465716, Fig. 6

Candidate Homo sapiens genes, from OCR of the figure and alias matching: HMOX1, GSTM2, SOD1
